# Olutasidenib (JAN/USAN/INN)
KEGG drug D12483
Also called: Rezlidhia (TN)

Properties:
- Formula: C18H15ClN4O2
- Exact mass: 354.0884
- Mol weight: 354.79

Efficacy:
- Antineoplastic, Isocitrate dehydrogenase 1 inhibitor

Diseases:
- Acute myeloid leukemia (susceptible IDH1 mutation)

Targets:
- IDH1* [HSA_VAR:3417v1]

Pathways of the targets:
- Citrate cycle (TCA cycle) (hsa00020)
- 2-Oxocarboxylic acid metabolism (hsa01210)
- Peroxisome (hsa04146)
- Central carbon metabolism in cancer (hsa05230)

Metabolism:
- Enzyme: CYP3A4

Class:
- Antineoplastic
- DG03328  Isocitrate dehydrogenase inhibitor
- Metabolizing enzyme substrate
- DG01633  CYP3A/CYP3A4 substrate
- DG02913  CYP3A4 substrate

Classification:
- Anatomical Therapeutic Chemical (ATC) classification > L ANTINEOPLASTIC AND IMMUNOMODULATING AGENTS > L01 ANTINEOPLASTIC AGENTS > L01X OTHER ANTINEOPLASTIC AGENTS > L01XM Isocitrate dehydrogenase (IDH) inhibitors > L01XM03 Olutasidenib
- USP drug classification > Antineoplastics > Molecular Target Inhibitors > IDH1 Enzyme Inhibitors > Olutasidenib
- Drug groups > Antineoplastic > DG03328  Isocitrate dehydrogenase inhibitor
- Drug groups > Metabolizing enzyme substrate > DG01633  CYP3A/CYP3A4 substrate > DG02913  CYP3A4 substrate
- Target-based classification of drugs > Enzymes > Oxidoreductases (EC1) > Dehydrogenases > IDH1* [HSA_VAR:3417v1]
- New drug approvals in the USA [br08319.html] > New molecular entities and new therapeutic biological products
- New drug approvals in the USA, Europe and Japan [br08328.html] > Approval dates by FDA, EMA and PMDA
- Drug metabolizing enzymes and transporters [br08309.html] > Drug metabolizing enzymes
- Pharmacogenomic biomarkers [br08341.html] > Somatic variations in targeted cancer therapies

Comment:
- Treatment of acute myeloid leukemia (AML) or myelodysplastic syndrome (MDS) with mutations in the IDH1 gene
- ATC code: L01XM03
- Product: D12483<US>

Cross-references:
- CAS: 1887014-12-1
- PubChem: 497620896
- PDB-CCD: PWV[PDBj]
